Curated chemical-gene interactions, Comparative Toxicogenomics Database
Organism: Homo sapiens

The compound results in decreased expression of mRNA:
- CLDN1, CLDN4, GJA1, GJC1, GSTA, TJP1, TJP2 (PMID 31255691)

The compound results in increased expression of mRNA:
- ALDH3A1, CYP1A1, CYP1B1 (PMID 31255691)

The compound results in increased cleavage of protein:
- PARP1 (PMID 21132278)

The compound results in increased activity of protein:
- PLA2G4C (PMID 21132278)

Interactions in context:
- PLA2G4C protein affects the reaction [the compound results in increased secretion of Fatty Acids] (PMID 21132278)

Compound: SRM 1597 (MeSH C518872)
